iEKO11_1354: Alternate Carbon Metabolism
Organism: Escherichia coli KO11FL
201 reactions and 180 genes.

reaction | equation | compartment | EC | gene rule | PMID
3HCINNMH: 3-hydroxycinnamate hydroxylase | 3-hydroxycinnamic acid + H+ + NADH + O2 -> 2,3-dihydroxicinnamic acid + H2O + NAD+ | cytosol | 1.14.13.127 | EKO11_3495 | -
DHCINDO: 2,3-dihydroxycinnamate 1,2-dioxygenase | 2,3-dihydroxicinnamic acid + O2 -> H+ + 2-hydroxy-6-ketononatrienedioate | cytosol | 1.13.11.16 | EKO11_3494 | -
HKNTDH: 2-hydroxy-6-ketononotrienedioate hydrolase | H2O + 2-hydroxy-6-ketononatrienedioate -> Fumarate + H+ + 2-Oxopent-4-enoate | cytosol | 3.7.1.14 | EKO11_3493 | -
OP4ENH: 2-oxopent-4-enoate hydratase | H2O + 2-Oxopent-4-enoate -> 4-Hydroxy-2-oxopentanoate | cytosol | 4.2.1.80 | EKO11_3492 | -
HOPNTAL: 4-hydroxy-2-oxopentanoate aldolase | 4-Hydroxy-2-oxopentanoate -> Acetaldehyde + Pyruvate | cytosol | 4.1.3.39, 4.1.2.n4 | EKO11_3490 | -
ALDD2x: Aldehyde dehydrogenase (acetaldehyde, NAD) | Acetaldehyde + H2O + NAD+ -> Acetate + 2 H+ + NADH | cytosol | 1.2.1.3, 1.2.1.5 | EKO11_2550 | -
ALDD2y: Aldehyde dehydrogenase (acetaldehyde, NADP) | Acetaldehyde + H2O + NADP+ -> Acetate + 2 H+ + NADPH | cytosol | 1.2.1.4, 1.2.1.-, 1.2.1.5 | EKO11_0137 | -
DDPGALA: 2-dehydro-3-deoxy-6-phosphogalactonate aldolase | 2-Dehydro-3-deoxy-D-galactonate 6-phosphate <-> Glyceraldehyde 3-phosphate + Pyruvate | cytosol | 4.1.2.21, 4.1.2.55 | EKO11_0010 | -
TGBPA: Tagatose-bisphosphate aldolase | D-Tagatose 1,6-biphosphate <-> Dihydroxyacetone phosphate + Glyceraldehyde 3-phosphate | cytosol | 4.1.2.40 | (EKO11_0587 and EKO11_0580) or (EKO11_1659 and EKO11_1658) | -
G3PD2: Glycerol-3-phosphate dehydrogenase (NADP) | Glycerol 3-phosphate + NADP+ <-> Dihydroxyacetone phosphate + H+ + NADPH | cytosol | 1.1.1.94 | EKO11_0112 | -
FCLPA: L-fuculose 1-phosphate aldolase | L-Fuculose 1-phosphate <-> Dihydroxyacetone phosphate + L-Lactaldehyde | cytosol | 4.1.2.17 | EKO11_1035 or EKO11_0968 | -
RMPA: Rhamnulose-1-phosphate aldolase | L-Rhamnulose 1-phosphate <-> Dihydroxyacetone phosphate + L-Lactaldehyde | cytosol | 4.1.2.19 | EKO11_4454 | -
LCADi: Lactaldehyde dehydrogenase | H2O + L-Lactaldehyde + NAD+ -> 2 H+ + L-Lactate + NADH | cytosol | 1.2.1.22 | EKO11_2403 | -
LCARS: Lacaldehyde reductase (S-propane-1,2-diol forming) | H+ + L-Lactaldehyde + NADH <-> (S)-Propane-1,2-diol + NAD+ | cytosol | 1.1.1.77 | EKO11_0969 | -
MCITL2: Methylisocitrate lyase | Methylisocitrate <-> Pyruvate + Succinate | cytosol | 4.1.3.30 | EKO11_3510 | -
PPCSCT: Propanoyl-CoA: succinate CoA-transferase | Propanoyl-CoA + Succinate -> Propionate (n-C3:0) + Succinyl-CoA | cytosol | 2.8.3.1 | EKO11_0812 | -
ACCOAL: Acetate-CoA ligase (ADP-forming) | ATP + CoA + Propionate (n-C3:0) -> ADP + Phosphate + Propanoyl-CoA | cytosol | 6.2.1.13 | EKO11_4251 | -
MCITS: 2-methylcitrate synthase | H2O + Oxaloacetate + Propanoyl-CoA -> 2-Methylcitrate + CoA + H+ | cytosol | 2.3.3.5 | EKO11_3509 | -
MCITD: 2-methylcitrate dehydratase | 2-Methylcitrate -> Cis-2-Methylaconitate + H2O | cytosol | 4.2.1.79 | EKO11_3508 | -
MICITDr: 2-methylisocitrate dehydratase | Cis-2-Methylaconitate + H2O <-> Methylisocitrate | cytosol | 4.2.1.99 | EKO11_3798 | -
PTA2: Phosphate acetyltransferase | Phosphate + Propanoyl-CoA -> CoA + Propanoyl phosphate | cytosol | 2.3.1.8, 2.3.1.222 | EKO11_1468 | -
PPAKr: Propionate kinase | ADP + Propanoyl phosphate <-> ATP + Propionate (n-C3:0) | cytosol | 2.7.2.15 | EKO11_0602 | -
MMM: Methylmalonyl-CoA mutase | Succinyl-CoA -> (S)-Methylmalonyl-CoA | cytosol | - | EKO11_0815 | -
MMCD: Methylmalonyl-CoA decarboxylase | H+ + (S)-Methylmalonyl-CoA -> CO2 + Propanoyl-CoA | cytosol | 4.1.1.9, 4.1.1.41 | EKO11_0813 | -
MMM2: Methylmalonyl-CoA mutase | Succinyl-CoA -> (R)-Methylmalonyl-CoA | cytosol | 5.4.99.2 | EKO11_0815 | -
3HPPPNH: 3-(3-hydroxy-phenyl)propionate hydroxylase | 3-(3-hydroxy-phenyl)propionate + H+ + NADH + O2 -> 3-(2,3-Dihydroxyphenyl)propanoate + H2O + NAD+ | cytosol | 1.14.13.127 | EKO11_3495 | -
HPPPNDO: 2,3-dihydroxypheylpropionate 1,2-dioxygenase | 3-(2,3-Dihydroxyphenyl)propanoate + O2 -> H+ + 2-Hydroxy-6-oxonona-2,4-diene-1,9-dioate | cytosol | 1.13.11.16 | EKO11_3494 | -
HKNDDH: 2-hydroxy-6-ketonona-2,4-dienedioic acid hydrolase | H2O + 2-Hydroxy-6-oxonona-2,4-diene-1,9-dioate -> H+ + 2-Oxopent-4-enoate + Succinate | cytosol | 3.7.1.14 | EKO11_3493 | -
A5PISO: Arabinose-5-phosphate isomerase | D-Ribulose 5-phosphate <-> D-Arabinose 5-phosphate | cytosol | 5.3.1.13 | EKO11_0521 or EKO11_1067 | -
AAMYL: Alpha-amylase | 1,4-alpha-D-glucan -> Maltohexaose | cytosol | - | EKO11_1847 | -
AMALT4: Amylomaltase (maltohexaose) | Maltose + Maltohexaose -> D-Glucose + Maltoheptaose | cytosol | 2.4.1.25 | EKO11_0327 | -
GLCATr: D-glucose O-acetyltransferase | Acetyl-CoA + D-Glucose <-> 6-Acetyl-D-glucose + CoA | cytosol | 2.3.1.79 | EKO11_3388 | -
XYLI2: Xylose isomerase | D-Glucose <-> D-Fructose | cytosol | 5.3.1.5 | EKO11_0161 | -
HEX7: Hexokinase (D-fructose:ATP) | ATP + D-Fructose -> ADP + D-Fructose 6-phosphate + H+ | cytosol | 2.7.1.1, 2.7.1.4 | EKO11_3454 | -
ALLULPE: Allulose 6-phosphate epimerase | Allulose 6-phosphate <-> D-Fructose 6-phosphate | cytosol | 5.1.3.- | EKO11_4233 | -
F6PP: D-fructose 6-phosphate phosphatase | D-Fructose 6-phosphate + H2O -> D-Fructose + Phosphate | cytosol | - | EKO11_3063 | -
MAN6PI: Mannose-6-phosphate isomerase | D-Mannose 6-phosphate <-> D-Fructose 6-phosphate | cytosol | 5.3.1.8 | EKO11_2164 | -
M1PD: Mannitol-1-phosphate 5-dehydrogenase | D-Mannitol 1-phosphate + NAD+ <-> D-Fructose 6-phosphate + H+ + NADH | cytosol | 1.1.1.17 | EKO11_0123 | -
SBTPD: Sorbitol-6-phosphate dehydrogenase | NAD+ + D-Sorbitol 6-phosphate <-> D-Fructose 6-phosphate + H+ + NADH | cytosol | 1.1.1.140 | EKO11_1070 | -
MLTG5: Maltodextrin glucosidase (maltoheptaose) | H2O + Maltoheptaose -> D-Glucose + Maltohexaose | cytosol | 3.2.1.20 | EKO11_3446 | -
MLTG4: Maltodextrin glucosidase (maltohexaose) | H2O + Maltohexaose -> D-Glucose + Maltopentaose | cytosol | 3.2.1.20 | EKO11_3446 | -
AMALT3: Amylomaltase (maltopentaose) | Maltose + Maltopentaose -> D-Glucose + Maltohexaose | cytosol | 2.4.1.25 | EKO11_0327 | -
MLTP2: Maltodextrin phosphorylase (maltohexaose) | Maltohexaose + Phosphate <-> D-Glucose 1-phosphate + Maltopentaose | cytosol | 2.4.1.1 | malP | -
MLTP1: Maltodextrin phosphorylase (maltopentaose) | Maltopentaose + Phosphate <-> D-Glucose 1-phosphate + Maltotetraose | cytosol | 2.4.1.1 | malP | -
MLTP3: Maltodextrin phosphorylase (maltoheptaose) | Maltoheptaose + Phosphate <-> D-Glucose 1-phosphate + Maltohexaose | cytosol | 2.4.1.1 | malP | -
PGMT: Phosphoglucomutase | D-Glucose 1-phosphate <-> D-Glucose 6-phosphate | cytosol | 5.4.2.2, 5.4.2.8, 5.4.2.5 | EKO11_1080 or EKO11_3189 | -
FRULYSDG: Fructoselysine phosphate deglycase | Fructoselysine Phosphate + H2O <-> D-Glucose 6-phosphate + L-Lysine | cytosol | - | EKO11_0373 | -
TRE6PS: Alpha,alpha-trehalose-phosphate synthase (UDP-forming) | D-Glucose 6-phosphate + UDPglucose -> H+ + Alpha,alpha'-Trehalose 6-phosphate + UDP | cytosol | 2.4.1.15 | EKO11_1874 | -
TRE6PH: Trehalose-6-phosphate hydrolase | H2O + Alpha,alpha'-Trehalose 6-phosphate -> D-Glucose 6-phosphate + D-Glucose | cytosol | 3.2.1.93, 3.2.1.122 | EKO11_4072 | -
TRE6PP: Trehalose-phosphatase | H2O + Alpha,alpha'-Trehalose 6-phosphate -> Phosphate + Trehalose | cytosol | 3.1.3.12 | EKO11_1873 | -
TREH: Alpha,alpha-trehalase | H2O + Trehalose -> 2 D-Glucose | cytosol | 3.2.1.28 | EKO11_0220 | -
UGLT: UDPglucose--hexose-1-phosphate uridylyltransferase | Alpha-D-Galactose 1-phosphate + UDPglucose <-> D-Glucose 1-phosphate + UDPgalactose | cytosol | 2.7.7.12 | EKO11_3128 | -
UDPG4E: UDPglucose 4-epimerase | UDPglucose <-> UDPgalactose | cytosol | 5.1.3.2 | EKO11_3127 | -
AMALT2: Amylomaltase (maltotetraose) | Maltose + Maltotetraose -> D-Glucose + Maltopentaose | cytosol | 2.4.1.25 | EKO11_0327 | -
MLTG3: Maltodextrin glucosidase (maltopentaose) | H2O + Maltopentaose -> D-Glucose + Maltotetraose | cytosol | 3.2.1.20, 3.2.1.74 | EKO11_3446 | -
MLTG2: Maltodextrin glucosidase (maltotetraose) | H2O + Maltotetraose -> D-Glucose + Maltotriose | cytosol | - | EKO11_3446 | -
AMALT1: Amylomaltase (maltotriose) | Maltose + Maltotriose -> D-Glucose + Maltotetraose | cytosol | 2.4.1.25 | EKO11_0327 | -
MLTG1: Maltodextrin glucosidase (maltotriose) | H2O + Maltotriose -> D-Glucose + Maltose | cytosol | 3.2.1.20 | EKO11_3446 | -
MALTATr: Maltose O-acetyltransferase | Acetyl-CoA + Maltose <-> Acetyl-maltose + CoA | cytosol | 2.3.1.79 | EKO11_3388 | -
AAMYLpp: Alpha-amylase (periplasm) | 1,4-alpha-D-glucan -> Maltohexaose | periplasm | - | EKO11_0155 | -
AB6PGH: Arbutin 6-phosphate glucohydrolase | Arbutin 6-phosphate + H2O -> D-Glucose 6-phosphate + Hydroquinone | cytosol | 3.2.1.86 | EKO11_0830 | -
ACM6PH: N-acetylmuramate 6-phosphate hydrolase | N-acetylmuramate 6-phosphate + H2O -> N-Acetyl-D-glucosamine 6-phosphate + D-Lactate | cytosol | 4.2.1.126 | EKO11_1301 | -
AGDC: N-acetylglucosamine-6-phosphate deacetylase | N-Acetyl-D-glucosamine 6-phosphate + H2O -> Acetate + D-Glucosamine 6-phosphate | cytosol | 3.5.1.25 | EKO11_3200 | -
G6PDA: Glucosamine-6-phosphate deaminase | D-Glucosamine 6-phosphate + H2O -> D-Fructose 6-phosphate + Ammonium | cytosol | 3.5.99.6 | EKO11_3199 | -
AMANAPEr: N-acetylmannosamine 6-phosphate epimerase | N-Acetyl-D-mannosamine 6-phosphate <-> N-Acetyl-D-glucosamine 6-phosphate | cytosol | 5.1.3.9 | EKO11_0501 | -
ACNML: N-Acetylneuraminate lyase | N-Acetylneuraminate -> N-Acetyl-D-mannosamine + Pyruvate | cytosol | 4.1.3.3 | EKO11_0499 | -
AMANK: N-acetyl-D-mannosamine kinase | N-Acetyl-D-mannosamine + ATP -> N-Acetyl-D-mannosamine 6-phosphate + ADP + H+ | cytosol | 2.7.1.60 | EKO11_0502 | -
ADNUC: Adenosine hydrolase | Adenosine + H2O -> Adenine + D-Ribose | cytosol | 3.2.2.8, 3.2.2.7, 3.2.2.1 | EKO11_3883 | -
ARAI: L-arabinose isomerase | L-Arabinose <-> L-Ribulose | cytosol | 5.3.1.4, 5.3.1.5 | EKO11_3852 | -
RBK_L1: L-ribulokinase (L-ribulose) | ATP + L-Ribulose -> ADP + H+ + L-Ribulose 5-phosphate | cytosol | 2.7.1.16 | EKO11_3851 | -
RBP4E: L-ribulose-phosphate 4-epimerase | L-Ribulose 5-phosphate <-> D-Xylulose 5-phosphate | cytosol | 5.1.3.4 | EKO11_4114 or EKO11_0143 or EKO11_3853 | -
ALCD19: Alcohol dehydrogenase (glycerol) | D-Glyceraldehyde + H+ + NADH <-> Glycerol + NAD+ | cytosol | 1.1.1.72, 1.1.1.21 | EKO11_3486 | -
GLYCDx: Glycerol dehydrogenase | Glycerol + NAD+ -> Dihydroxyacetone + H+ + NADH | cytosol | 1.1.1.6 | EKO11_4366 | -
DHAPT: Dihydroxyacetone phosphotransferase | Dihydroxyacetone + Phosphoenolpyruvate -> Dihydroxyacetone phosphate + Pyruvate | cytosol | 2.7.1.121 | EKO11_2655 and EKO11_2656 and EKO11_2657 and EKO11_1313 and EKO11_1312 | -
GLYK: Glycerol kinase | ATP + Glycerol -> ADP + Glycerol 3-phosphate + H+ | cytosol | 2.7.1.30 | EKO11_4389 | -
G3PT: Glycerol-3-phosphatase | Glycerol 3-phosphate + H2O -> Glycerol + Phosphate | cytosol | 3.1.3.2, 3.1.3.21 | EKO11_3063 | -
ALDD19xr: Aldehyde dehydrogenase (phenylacetaldehyde, NAD) | H2O + NAD+ + Phenylacetaldehyde <-> 2 H+ + NADH + Phenylacetic acid | cytosol | 1.2.1.5, 1.2.1.39 | EKO11_2428 | -
PACCOAL: Phenylacetate-CoA ligase | ATP + CoA + Phenylacetic acid -> AMP + Phenylacetyl-CoA + Diphosphate | cytosol | 6.2.1.30 | EKO11_2415 | -
PACCOAE: Ring 1,2-phenylacetyl-CoA epoxidase (NADPH) | H+ + NADPH + O2 + Phenylacetyl-CoA -> H2O + NADP+ + Ring 1,2-epoxyphenylacetyl-CoA | cytosol | - | EKO11_2425 and EKO11_2424 and EKO11_2423 and EKO11_2422 and EKO11_2421 | -
REPHACCOAI: Ring 1,2-epoxyphenylacetyl-CoA isomerase (oxepin-CoA forming) | Ring 1,2-epoxyphenylacetyl-CoA <-> 2-oxepin-2(3H)-ylideneacetyl-CoA | cytosol | - | EKO11_2419 | -
OXCOAHDH: Oxepin-CoA hydrolase/ 3-oxo-5,6-dehydrosuberyl-CoA semialdehyde dehydrogenase (NADP+) | 2-oxepin-2(3H)-ylideneacetyl-CoA + 2 H2O + NADP+ -> 3-oxo-5,6-dehydrosuberyl-CoA + 2 H+ + NADPH | cytosol | - | EKO11_2426 | -
OXDHCOAT: 3-oxo-5,6-dehydrosuberyl-CoA thiolase | 3-oxo-5,6-dehydrosuberyl-CoA + CoA -> 2,3-dehydroadipyl-CoA + Acetyl-CoA | cytosol | 2.3.1.223 | EKO11_2419 and EKO11_2416 | -
DHACOAH: 2,3-dehydroadipyl-CoA hydratase | 2,3-dehydroadipyl-CoA + H2O <-> (3S)-3-Hydroxyadipyl-CoA | cytosol | 4.2.1.17 | EKO11_2420 | -
HADPCOADH3: 3-hydroxyadipyl-CoA dehydrogenase (NAD+) | (3S)-3-Hydroxyadipyl-CoA + NAD+ <-> H+ + NADH + 3-Oxoadipyl-CoA | cytosol | 1.1.1.35, 1.1.1.157 | EKO11_2418 | -
3OXCOAT: 3-oxoadipyl-CoA thiolase | CoA + 3-Oxoadipyl-CoA -> Acetyl-CoA + Succinyl-CoA | cytosol | 2.3.1.16, 2.3.1.174 | EKO11_2416 | -
ALDD3y: Aldehyde dehydrogenase (propanal, NADP) | H2O + NADP+ + Propanal -> 2 H+ + NADPH + Propionate (n-C3:0) | cytosol | - | EKO11_0137 | -
ASCBPL: L-ascorbate 6-phosphate lactonase | L-ascorbate-6-phosphate + H2O -> 3-keto-L-gulonate-6-phosphate + H+ | cytosol | 3.1.1.- | EKO11_4120 | -
KG6PDC: 3-keto-L-gulonate 6-phosphate decarboxylase | 3-keto-L-gulonate-6-phosphate + H+ -> CO2 + L-Xylulose 5-phosphate | cytosol | 4.1.1.85 | EKO11_4116 or EKO11_0145 | -
X5PL3E: L-xylulose 5-phosphate 3-epimerase | L-Xylulose 5-phosphate -> L-Ribulose 5-phosphate | cytosol | 5.-.-.-, 5.1.3.22 | EKO11_4115 | -
ALDD4: Aldehyde dehydrogenase (butanal, NAD) | Butanal + H2O + NAD+ -> Butyrate (n-C4:0) + 2 H+ + NADH | cytosol | - | - | -
ALLK: Allose kinase | D-Allose + ATP -> ADP + D-Allose 6-phosphate + H+ | cytosol | 2.7.1.55 | EKO11_4234 | -
ALLPI: Allose 6-phosphate isomerase | D-Allose 6-phosphate <-> Allulose 6-phosphate | cytosol | 5.3.1.6 | EKO11_4228 | -
ALLTAMH: Allantoate amidohydrolase | Allantoate + 2 H2O + 2 H+ -> CO2 + 2 Ammonium + (-)-Ureidoglycolate | cytosol | 3.5.3.9 | EKO11_3331 | -
URDGLYCD: Ureidoglycolate dehydrogenase | NAD+ + (-)-Ureidoglycolate -> H+ + NADH + Oxalureate | cytosol | 1.1.1.154, 1.1.1.350 | EKO11_3330 | -
CINNDO: Cinnamate dioxygenase | Trans-Cinnamate + H+ + NADH + O2 -> Cis-3-(3-carboxyethenyl)-3,5-cyclohexadiene-1,2-diol + NAD+ | cytosol | 1.14.12.19 | EKO11_1195 and EKO11_1194 and EKO11_1193 and EKO11_1191 | -
DHCIND: 2,3-dihydroxycinnamate dehydrogenase | Cis-3-(3-carboxyethenyl)-3,5-cyclohexadiene-1,2-diol + NAD+ -> 2,3-dihydroxicinnamic acid + H+ + NADH | cytosol | 1.3.1.87 | EKO11_1192 | -
ALTRH: Altronate hydrolase | D-Altronate -> 2-Dehydro-3-deoxy-D-gluconate + H2O | cytosol | 4.2.1.7 | EKO11_0628 | -
DDGLK: 2-dehydro-3-deoxygluconokinase | 2-Dehydro-3-deoxy-D-gluconate + ATP -> 2-Dehydro-3-deoxy-D-gluconate 6-phosphate + ADP + H+ | cytosol | 2.7.1.45, 2.7.1.178 | EKO11_0213 | -
DC6PH: Diacetylchitobiose-6-phosphate hydrolase | Diacetylchitobiose-6-phosphate + H2O -> N-Acetyl-D-glucosamine 6-phosphate + N-Acetyl-D-glucosamine | cytosol | - | EKO11_2041 | -
CYTDH: Cytidine hydrolase | Cytidine + H2O -> Cytosine + D-Ribose | cytosol | 3.2.2.3, 3.2.2.8 | EKO11_1592 or EKO11_3215 or EKO11_3883 | -
DAPAL: 2,3-diaminopropionate amonnia lyase | 2,3-diaminopropionate + H2O -> 2 Ammonium + Pyruvate | cytosol | 4.3.1.15 | EKO11_0860 | -
DHPTDNRN: Dihydropteridine reductase (NADH) | 6,7-Dihydropteridine + 3 H+ + NADH -> NAD+ + 5,6,7,8-tetrahydropteridine | cytosol | 1.5.1.34 | EKO11_3289 | - Closed in the default model.
DHPTDNR: Dihydropteridine reductase | 6,7-Dihydropteridine + 3 H+ + NADPH -> NADP+ + 5,6,7,8-tetrahydropteridine | cytosol | 1.5.1.34 | EKO11_3289 | - Closed in the default model.
DKGLCNR1: 2,5-diketo-D-gluconate reductase | 2,5-diketo-D-gluconate + H+ + NADPH -> 2-Dehydro-L-gulonate + NADP+ | cytosol | - | EKO11_3716 or EKO11_0703 | -
2DGULRGx: 2-Dehydro-L-gulonate reductase to gluconate (NADH) | 2-Dehydro-L-gulonate + H+ + NADH -> D-Gluconate + NAD+ | cytosol | - | EKO11_0175 | -
5DGLCNR: 5-dehydro-D-gluconate reductase | 5-Dehydro-D-gluconate + H+ + NADPH <-> D-Gluconate + NADP+ | cytosol | 1.1.1.69 | EKO11_4047 | -
GNK: Gluconokinase | ATP + D-Gluconate -> 6-Phospho-D-gluconate + ADP + H+ | cytosol | 2.7.1.12 | EKO11_4045 or EKO11_0305 | -
2DGULRGy: 2-Dehydro-L-gulonate reductase to gluconate (NADPH) | 2-Dehydro-L-gulonate + H+ + NADPH -> D-Gluconate + NADP+ | cytosol | - | EKO11_0175 | -
2DGULRx: 2-dehydro-L-gulonate reductase (NADH) | 2-Dehydro-L-gulonate + H+ + NADH -> L-Idonate + NAD+ | cytosol | - | EKO11_0175 | -
IDOND: L-idonate 5-dehydrogenase | 5-Dehydro-D-gluconate + H+ + NADH <-> L-Idonate + NAD+ | cytosol | 1.1.1.264, 1.1.1.366 | EKO11_4046 | -
2DGULRy: 2-dehydro-L-gulonate reductase (NADPH) | 2-Dehydro-L-gulonate + H+ + NADPH -> L-Idonate + NADP+ | cytosol | - | EKO11_0175 | -
DKGLCNR2x: 2,5-diketo-D-gluconate reductase (NADH) | 2,5-diketo-D-gluconate + H+ + NADH -> 5-Dehydro-D-gluconate + NAD+ | cytosol | - | EKO11_0175 | -
IDOND2: L-indonate 5-dehydrogenase (NADP) | 5-Dehydro-D-gluconate + H+ + NADPH -> L-Idonate + NADP+ | cytosol | 1.1.1.264 | EKO11_4046 | -
DKGLCNR2y: 2,5-diketo-D-gluconate reductase (NADPH) | 2,5-diketo-D-gluconate + H+ + NADPH -> 5-Dehydro-D-gluconate + NADP+ | cytosol | 1.1.1.215 | EKO11_0175 | -
DOGULNR: 2,3 dioxo-L-gulonate reductase | 2,3-Dioxo-L-gulonate + H+ + NADH -> 3-Dehydro-L-gulonate + NAD+ | cytosol | 1.1.1.130 | EKO11_0151 | -
3KGK: 3-keto-L-gulonate kinase | 3-Dehydro-L-gulonate + ATP -> 3-keto-L-gulonate-6-phosphate + ADP + H+ | cytosol | 2.7.1.53 | EKO11_0146 | -
DTARTD: D(-)-tartrate dehydratase | D-tartrate -> H2O + Oxaloacetate | cytosol | 4.2.1.81 | EKO11_2165 | -
FRUK: Fructose-1-phosphate kinase | ATP + D-Fructose 1-phosphate -> ADP + D-Fructose 1,6-bisphosphate + H+ | cytosol | 2.7.1.56 | EKO11_1586 | -
FRULYSE: Fructoselysine 3-epimerase | Psicoselysine <-> Fructoselysine | cytosol | - | EKO11_0372 | -
FRULYSK: Fructoselysine Kinase | ATP + Fructoselysine -> ADP + Fructoselysine Phosphate + H+ | cytosol | - | EKO11_0371 | -
G2PP: Glycerol-2-phosphate phosphatase | Glycerol 2-phosphate + H2O -> Glycerol + Phosphate | cytosol | 3.1.3.19 | EKO11_1200 | -
G2PPpp: Glycerol 2-phosphate phosphatase (periplasmic) | Glycerol 2-phosphate + H2O -> Glycerol + Phosphate | periplasm | 3.1.3.19 | EKO11_4265 | -
GALCTD: Galactarate dehydratase | D-Galactarate -> 5-Dehydro-4-deoxy-D-glucarate + H2O | cytosol | 4.2.1.42 | EKO11_0591 | -
GLCRAL: 5-dehydro-4-deoxyglucarate aldolase | 5-Dehydro-4-deoxy-D-glucarate -> 2-Hydroxy-3-oxopropanoate + Pyruvate | cytosol | 4.1.2.20 | EKO11_0593 | -
HPYRI: Hydroxypyruvate isomerase | Hydroxypyruvate <-> 2-Hydroxy-3-oxopropanoate | cytosol | 5.3.1.22 | EKO11_3338 | -
TRSARr: Tartronate semialdehyde reductase | 2-Hydroxy-3-oxopropanoate + H+ + NADH <-> (R)-Glycerate + NAD+ | cytosol | 1.1.1.60 | EKO11_3337 or EKO11_0594 | -
GALCTLO: L-galactonate oxidoreductase | L-Galactonate + NAD+ -> H+ + NADH + D-Tagaturonate | cytosol | 1.1.1. | EKO11_3955 | -
GUI2: Glucuronate isomerase (D-galacturonate) | D-Galacturonate <-> D-Tagaturonate | cytosol | 5.3.1.12 | EKO11_0627 | -
TAGURr: Tagaturonate reductase | D-Altronate + NAD+ <-> H+ + NADH + D-Tagaturonate | cytosol | 1.1.1.58 | EKO11_2295 | -
GALCTND: Galactonate dehydratase | D-Galactonate -> 2-Dehydro-3-deoxy-D-galactonate + H2O | cytosol | 4.2.1.140, 4.2.1.6 | EKO11_0011 | -
DDGALK: 2-dehydro-3-deoxygalactonokinase | 2-Dehydro-3-deoxy-D-galactonate + ATP -> 2-Dehydro-3-deoxy-D-galactonate 6-phosphate + ADP + H+ | cytosol | 2.7.1.58, 2.7.1.178 | EKO11_0009 | -
GALM2pp: Aldose-1-epimerase | Beta D-Galactose -> D-Galactose | periplasm | 5.1.3.3 | EKO11_3130 | -
GALS3: A-galactosidase (melibiose) | H2O + Melibiose -> D-Galactose + D-Glucose | cytosol | 3.2.1.22 | EKO11_4200 | -
GALKr: Galactokinase | ATP + D-Galactose <-> ADP + Alpha-D-Galactose 1-phosphate + H+ | cytosol | 2.7.1.6 | EKO11_1752 or EKO11_3129 | -
GLCRD: Glucarate dehydratase | D-Glucarate -> 5-Dehydro-4-deoxy-D-glucarate + H2O | cytosol | 4.2.1.40 | EKO11_0980 or EKO11_0981 | -
GLTPD: Galactitol-1-phosphate dehydrogenase | Galactitol 1-phosphate + NAD+ <-> H+ + NADH + D-Tagatose 6-phosphate | cytosol | 1.1.1.251 | EKO11_1663 | -
PFK_2: Phosphofructokinase | ATP + D-Tagatose 6-phosphate -> ADP + H+ + D-Tagatose 1,6-biphosphate | cytosol | 2.7.1.11, 2.7.1.144, 2.7.1.56 | EKO11_4399 | -
FCI: L-fucose isomerase | L-Fucose <-> L-fuculose | cytosol | 5.3.1.3 | EKO11_0966 | -
FCLK: L-fuculokinase | ATP + L-fuculose -> ADP + L-Fuculose 1-phosphate + H+ | cytosol | 2.7.1.51 | EKO11_0965 | -
GUI1: Glucuronate isomerase (D-glucuronate) | D-Glucuronate <-> D-Fructuronate | cytosol | 5.3.1.12 | EKO11_0627 | -
MANAO: Mannonate oxidoreductase | D-Mannonate + NAD+ <-> D-Fructuronate + H+ + NADH | cytosol | 1.1.1.57 | EKO11_3992 | -
HPYRRx: Hydroxypyruvate reductase (NADH) | H+ + Hydroxypyruvate + NADH -> (R)-Glycerate + NAD+ | cytosol | 1.1.1.26, 1.1.1.29, 1.1.1.81 | EKO11_2800 or EKO11_0175 | -
HPYRRy: Hydroxypyruvate reductase (NADPH) | H+ + Hydroxypyruvate + NADPH -> (R)-Glycerate + NADP+ | cytosol | 1.1.1.79, 1.1.1.81 | EKO11_2800 or EKO11_0175 | -
LACZ: B-galactosidase | H2O + Lactose -> D-Galactose + D-Glucose | cytosol | 3.2.1.23, 3.2.1.108 | EKO11_3498 | -
LACZpp: B-galactosidase | H2O + Lactose -> D-Galactose + D-Glucose | periplasm | 3.2.1.23, 3.2.1.108 | EKO11_1622 | -
MANPGH: 2-O-alpha-mannosyl-6-phosphate-D-glycerate hydrolase | H2O + 2(alpha-D-Mannosyl-6-phosphate)-D-glycerate -> (R)-Glycerate + D-Mannose 6-phosphate | cytosol | 3.2.1.170 | EKO11_3148 | -
MN6PP: Mannose 6-phosphate phosphatase | H2O + D-Mannose 6-phosphate -> D-Mannose + Phosphate | cytosol | - | EKO11_3063 | -
HEX4: Hexokinase (D-mannose:ATP) | ATP + D-Mannose -> ADP + H+ + D-Mannose 6-phosphate | cytosol | 2.7.1.1, 2.7.1.7 | - | -
PMANM: Phosphomannomutase | D-Mannose 1-phosphate <-> D-Mannose 6-phosphate | cytosol | 5.4.2.8 | EKO11_1748 | -
LYXI: Lyxose isomerase | L-Lyxose -> L-Xylulose | cytosol | 5.3.1.- | EKO11_4453 | -
XYLK2: L-xylulokinase | ATP + L-Xylulose -> ADP + H+ + L-Xylulose 5-phosphate | cytosol | 2.7.1.53 | EKO11_3851 or EKO11_0146 | -
MALDDH: Malate decarboxylating oxidoreductase (decarboxylating) | D-Malate + NAD+ -> CO2 + NADH + Pyruvate | cytosol | 1.1.1.83 | EKO11_1973 | -
MNNH: D-mannonate hydrolyase | D-Mannonate -> 2-Dehydro-3-deoxy-D-gluconate + H2O | cytosol | 4.2.1.8 | EKO11_3993 | -
OBTFL: 2-Oxobutanoate formate lyase | 2-Oxobutanoate + CoA -> Formate + Propanoyl-CoA | cytosol | 2.3.1.54 | ((EKO11_2935 and EKO11_2934) and EKO11_1154) or (EKO11_2935 and EKO11_2934) or (EKO11_2935 and EKO11_0603) | -
FORCT: Formyl-CoA Transferase | Formyl-CoA(4-) + Oxalate <-> Formate + Oxalyl-CoA | cytosol | 2.8.3.16 | EKO11_1344 | -
OXCDC: Oxalyl-CoA decarboxylase | H+ + Oxalyl-CoA -> CO2 + Formyl-CoA(4-) | cytosol | 4.1.1.8 | EKO11_1345 | -
PGLYCP: Phosphoglycolate phosphatase | 2-Phosphoglycolate + H2O -> Glycolate + Phosphate | cytosol | 3.1.3.18 | EKO11_0360 | -
GLYCTO2: Glycolate oxidase | Glycolate + Ubiquinone-8 -> Glyoxylate + Ubiquinol-8 | cytosol | - | EKO11_0741 and EKO11_0743 and EKO11_0742 | -
GLYCTO3: Glycolate oxidase | Glycolate + Menaquinone 8 -> Glyoxylate + Menaquinol 8 | cytosol | - | EKO11_0741 and EKO11_0743 and EKO11_0742 | -
GLYCTO4: Glycolate oxidase | 2-Demethylmenaquinone 8 + Glycolate -> 2-Demethylmenaquinol 8 + Glyoxylate | cytosol | - | EKO11_0741 and EKO11_0743 and EKO11_0742 | -
PPM: Phosphopentomutase | Alpha-D-Ribose 1-phosphate <-> Alpha-D-Ribose 5-phosphate | cytosol | 5.4.2.7, 5.4.2.2 | EKO11_0365 or EKO11_3931 | -
R5PP: Ribose 5-phosphate phosphatase | H2O + Alpha-D-Ribose 5-phosphate -> Phosphate + D-Ribose | cytosol | - | EKO11_3063 | -
PPM2: Phosphopentomutase 2 (deoxyribose) | 2-Deoxy-D-ribose 1-phosphate <-> 2-Deoxy-D-ribose 5-phosphate | cytosol | 5.4.2.7 | EKO11_3931 | -
DRPA: Deoxyribose-phosphate aldolase | 2-Deoxy-D-ribose 5-phosphate -> Acetaldehyde + Glyceraldehyde 3-phosphate | cytosol | 4.1.2.4 | EKO11_3933 | -
PPPNDO: Phenylpropanoate Dioxygenase | H+ + NADH + O2 + Phenylpropanoate -> Cis-3-(3-carboxyethyl)-3,5-cyclohexadiene-1,2-diol + NAD+ | cytosol | 1.14.12.19 | EKO11_1195 and EKO11_1194 and EKO11_1193 and EKO11_1191 | -
DHPPD: 2,3-dihydroxyphenylpropionate dehydrogenase | Cis-3-(3-carboxyethyl)-3,5-cyclohexadiene-1,2-diol + NAD+ -> 3-(2,3-Dihydroxyphenyl)propanoate + H+ + NADH | cytosol | 1.3.1.87 | EKO11_1192 | -
PHYTSpp: Phytase (periplasm) | 6 H2O + Myo-Inositol hexakisphosphate -> Myo-Inositol + 6 Phosphate | periplasm | - | EKO11_2850 | -
R1PK: Ribose 1-phosphokinase | ATP + Alpha-D-Ribose 1-phosphate -> ADP + H+ + D-Ribose 1,5-bisphosphate | cytosol | - | - | -
R15BPK: Ribose-1,5-bisphosphokinase | ATP + D-Ribose 1,5-bisphosphate -> ADP + 5-Phospho-alpha-D-ribose 1-diphosphate | cytosol | 2.7.4.23 | EKO11_4224 | -
R5PPpp: Ribose 5-phosphate phosphatase | H2O + Alpha-D-Ribose 5-phosphate -> Phosphate + D-Ribose | periplasm | - | EKO11_4265 | -
RMI: L-rhamnose isomerase | L-Rhamnose <-> L-Rhamnulose | cytosol | 5.3.1.14 | EKO11_4453 | -
RMK: Rhamnulokinase | ATP + L-Rhamnulose -> ADP + H+ + L-Rhamnulose 1-phosphate | cytosol | 2.7.1.5 | EKO11_4452 | -
TARTD: L(+)-tartrate dehydratase | L-tartrate -> H2O + Oxaloacetate | cytosol | 4.2.1.32 | EKO11_0657 and EKO11_0656 | -
TAUDO: Taurine dioxygenase | 2-Oxoglutarate + O2 + Taurine -> Aminoacetaldehyde + CO2 + H+ + Sulfite + Succinate | cytosol | 1.14.11.17 | EKO11_3477 | -
TREHpp: Alpha,alpha-trehalase (periplasm) | H2O + Trehalose -> 2 D-Glucose | periplasm | 3.2.1.28 | EKO11_2658 | -
UDPGPpp: UDPglucose pyrophosphohydrolase | H2O + UDPglucose -> D-Glucose 1-phosphate + 2 H+ + UMP | periplasm | 3.6.1.8, 3.6.1.45, 3.6.1.9 | EKO11_3367 | -
UGLCURPpp: UDP-D-glucuronate pyrophosphohydrolase (periplasm) | H2O + UDP-D-glucuronate -> D-Glucuronate 1-phosphate + 2 H+ + UMP | periplasm | - | EKO11_3367 | -
GUR1PPpp: Glucuronate 1-phosphate phosphatase (periplasm) | D-Glucuronate 1-phosphate + H2O -> D-Glucuronate + Phosphate | periplasm | - | - | -
UACGALPpp: UDP-N-acetyl-D-galactosamine pyrophosphohydrolase (periplasm) | H2O + UDP-N-acetyl-D-galactosamine -> N-Acetyl-D-galactosamine 1-phosphate + 2 H+ + UMP | periplasm | 3.6.1.45 | EKO11_3367 | -
ACGAL1PPpp: N-acetyl-D-galactosamine 1-phosphatase (periplasm) | N-Acetyl-D-galactosamine 1-phosphate + H2O -> N-Acetyl-D-galactosamine + Phosphate | periplasm | 3.1.3.10 | - | -
UACGAMPpp: UDP-N-acetyl-D-glucosamine pyrophosphohydrolase (periplasm) | H2O + UDP-N-acetyl-D-glucosamine -> N-Acetyl-D-glucosamine 1-phosphate + 2 H+ + UMP | periplasm | 3.6.1.45 | EKO11_3367 | -
ACGAM1PPpp: N-acetyl-D-glucosamine 1-phosphatase (periplasm) | N-Acetyl-D-glucosamine 1-phosphate + H2O -> N-Acetyl-D-glucosamine + Phosphate | periplasm | 3.1.3.10 | - | -
URIH: Uridine hydrolase | H2O + Uridine -> D-Ribose + Uracil | cytosol | 3.2.2.3 | EKO11_1592 or EKO11_3215 or EKO11_3883 | -
UDPGALPpp: UDPgalactose pyrophosphohydrolase | H2O + UDPgalactose -> Alpha-D-Galactose 1-phosphate + 2 H+ + UMP | periplasm | 3.6.1.45 | EKO11_3367 | -
GAL1PPpp: D-galactose 1-phosphatase | Alpha-D-Galactose 1-phosphate + H2O -> D-Galactose + Phosphate | periplasm | 3.1.3.94 | EKO11_2828 | -
XYLI1: Xylose isomerase | D-Xylose <-> D-Xylulose | cytosol | 5.3.1.5 | EKO11_0161 | -
XYLK: Xylulokinase | ATP + D-Xylulose -> ADP + H+ + D-Xylulose 5-phosphate | cytosol | 2.7.1.17 | EKO11_3851 or EKO11_0162 | -
TAG1PK: D Tagatose 1 phosphate kinase | ATP + D-Tagatose-1-phosphate -> ADP + H+ + D-Tagatose 1,6-biphosphate | cytosol | - | EKO11_2053 | -
CHITPH: Chitobiose-6-phosphate hydrolase | Chitobiose-6-phosphate + H2O -> N-Acetyl-D-glucosamine 6-phosphate + N-Acetyl-D-glucosamine | cytosol | - | EKO11_2041 | - Closed in the default model.
2HH24DDH1_copy1: 2hh24dd hydratase | 2-Hydroxyhepta-2-4-dienedioate + H2O -> 2,4-Dihydroxyhept-2-enedioate | cytosol | - | EKO11_3964 | -
2HH24DDH1_copy2: 2hh24dd hydratase | 2-Hydroxyhepta-2-4-dienedioate + H2O <-> 2,4-Dihydroxyhept-2-enedioate | cytosol | - | EKO11_3964 | -
CLB6PH: Cellobiose hydrolase | Cellobiose 6 phosphate -> D-Glucose 6-phosphate + D-Glucose | cytosol | 3.2.1.86 | EKO11_2283 | -
CLBH: Cellobiose hydrolase | Cellobiose -> 2 D-Glucose | cytosol | 3.2.1.21, 3.2.1.74 | EKO11_2283 | -
ARABDI: L-fucose isomerase | D Arabinose <-> D-Ribulose | cytosol | 5.3.1.3 | EKO11_0966 | -
ACGAL6PI: Galactosamine-6-phosphate isomerase | N Acetyl D galactosamine 6 phosphate -> D-Tagatose 6-phosphate | cytosol | - | EKO11_0576 | -
SUCR: Sucrose hydrolyzing enzyme | H2O + Sucrose -> D-Fructose + D-Glucose | cytosol | 3.2.1.26, 3.2.1.10, 2.4.1.9, 2.4.1.10, 3.2.1.48, 3.2.1.20, 2.4.1.4 | EKO11_1355 | -
SALCNH: Salicin hydrolase | H2O + Salicin -> 2-(Hydroxymethyl)phenol + D-Glucose | cytosol | 3.2.1.21 | EKO11_2283 | -
GGPTRCO: Gamma glutamyl putrescine oxidase | Gamma-glutamyl-putrescine + H2O + O2 -> Gamma-glutamyl-gamma-butyraldehyde + Hydrogen peroxide + Ammonium | cytosol | - | EKO11_2549 | -
GGGABADr: Gamma-glutamyl-gamma aminobutyric acid dehydrogenase | Gamma-glutamyl-gamma-butyraldehyde + H2O + NADP+ <-> Gamma-glutamyl-gamma aminobutyric acid + 2 H+ + NADPH | cytosol | 1.2.1.- | EKO11_2550 | -
GGGABAH: Gamma-glutamyl-gamma-aminobutyric acid hydrolase | Gamma-glutamyl-gamma aminobutyric acid + H2O -> 4-Aminobutanoate + L-Glutamate | cytosol | 3.5.1.94 | EKO11_2552 | -
GGPTRCS: Gamma glutamyl putrescine synthase | ATP + L-Glutamate + Putrescine -> ADP + Gamma-glutamyl-putrescine + H+ + Phosphate | cytosol | 6.3.1.11 | EKO11_2553 | -